Organism: Homo sapiens
Source: HPMR, functional category of intercellular communication
Parent category: receptor

Members (6):
1. CSF1R, EPOR, IL12RB1, IL23R, IL7R, PRLR

Category: prolactin